Pathway figure: Roles of proteases in stress-triggered signaling pathways
Paper: Stress-induced activation of receptor signaling by protease-mediated cleavage. Shuguo Hou, et al. Biochem J. ;478(10):1847-1852. PMC9059214, F1
Candidate Homo sapiens genes, from OCR of the figure and alias matching: BAK1

Caption: (A) A convergent signaling pathway for the function of proteases in stress-induced cellular and physiological responses. Environmental stresses activate proteases to generate active peptide ligands, which further activate cell surface-resident receptor and downstream intracellular signaling and physiological responses. (B) Schematic of plant protease-mediated cleavage of proligands and activation of receptor signaling. Cell damage by wounding or perception of the bacterial pathogens, such as P. syringae, by pattern recognition receptor (PRR)/BAK1 receptor complex, leads to increased cytosolic Ca2+, which activates MC4 and other type-II metacaspases. Activated MC4 cleaves ProPep1 to release Pep1 from the cytosolic side of the tonoplast, where Pep1 is perceived by PEPR/BAK1 receptor complex to activate immune responses. Upon activation, BAK1 phosphorylates cytoplasmic BIK1 kinase, which further phosphorylates Ca2+ channel CNGCs, leading to Ca2+ influx. It was also reported that coreceptor BAK1 undergoes a Ca2+-dependent protease-mediated cleavage to release a truncated C-terminal BAK1 fragment (BAK1CTF), which is involved in BAK1-regulated immunity, development, and cell death control []. The tomato P69B cleaves the autoinhibitory prodomain of ProRcr3 to generate mature Rcr3, which binds C. fulvum effector Avr2 and is subsequently recognized by the Cf-2/SOBIR1/BAK1 tripartite complex, leading to the immune activation. P69B also cleaves P. infestans effector PC2 to release an active peptide ligand, which is perceived by an unknown cell surface-resident receptor and activates BAK1-dependent immune signaling. Tomato subtilase (SBT) SlPhy1/2 cleave prosystemin to generate Leu-systemin (L-systemin), which is then cleaved by a leucine aminopeptidase to produce active systemin. Systemin is recognized by tomato cell surface-resident SYR1/2 receptors and activates wounding signaling and resistance to herbivores. SlPhy2 also processes tomato ProPSK to generate active PSK peptides under drought stress, resulting in premature abscission of tomato flowers. Drought stress also leads to ProPSK1 processing by SBT3.8 in Arabidopsis. Active PSK might be perceived by PSKR1/2-BAK1/SERK receptor complex and regulate plant tolerance to drought. SBTs or unknown protease(s) cleave IDA to generate mature IDA (mIDA) peptide, which is perceived by HAE/HSL2-BAK1/SERK receptor complex and regulate drought/pathogen-induced leaf abscission in Arabidopsis.
